SAMD1: innate immunity interactions
Curated in InnateDB. Organism: Homo sapiens.

- SAMD1 interacts with ELAVL1 (physical association; SAMD1 rna). anti bait coimmunoprecipitation, epithelial cell, cervical cancer cell line, PMID 19322201